Ortholog: phosphatase RapG regulator
KEGG ortholog K06356
Symbol: phrG

Pathways:
- Quorum sensing (map02024)

Genes in model organisms:
- Bacillus subtilis subsp. subtilis 168: phrG

References:
- Ogura M et al. Binding of response regulator DegU to the aprE promoter is inhibited by RapG, which is counteracted by extracellular PhrG in Bacillus subtilis. Mol Microbiol 49:1685-97 (2003) doi:10.1046/j.1365-2958.2003.03665.x
